Organism: Bacillus cereus (strain Q1)

Sub-pathway: glycine from L-serine
Step 1 of 1: Serine hydroxymethyltransferase, gene glyA (BCQ_5156), UniProt B9IRU8, EC 2.1.2.1
  (6R)-5,10-methylene-5,6,7,8-tetrahydrofolate + glycine + H2O = (6S)-5,6,7,8-tetrahydrofolate + L-serine [RHEA:15481]
  Cofactors: pyridoxal 5'-phosphate
  Location: Cytoplasm
  Function: Catalyzes the reversible interconversion of serine and glycine with tetrahydrofolate (THF) serving as the one-carbon carrier. This reaction serves as the major source of one-carbon groups required for the biosynthesis of purines, thymidylate, methionine, and other important biomolecules. Also exhibits THF-independent aldolase activity toward beta-hydroxyamino acids, producing glycine and aldehydes, via a retro-aldol mechanism.
  Evidence for the pathway: by sequence model

Pathway: glycine biosynthesis (amino-acid biosynthesis) in Bacillus cereus (strain Q1).
